A human gene variant entry

Variations
* mutations; OmimVar: 147558

Networks
* Integrin signaling (nt06548)

Diseases
* Amelogenesis imperfecta (H00615)

Name of this variant: ITGB6 mutation
KEGG variant 3694v1, Homo sapiens
Type: Loss of function
Gene: ITGB6  integrin subunit beta 6

References
* Wang SK et al. ITGB6 loss-of-function mutations cause autosomal recessive amelogenesis imperfecta. Hum Mol Genet 23:2157-63 (2014) PMID:24305999
